Relations of Homo sapiens CAPNS1 in Comparative Toxicogenomics Database, through Pathway Commons
This database curates links between chemicals and genes. Its gene-to-gene pairs are inferred by rule, often only because both genes are linked to the same chemical, so the cited papers may not show a direct effect.

CAPNS1 changes the state of BAX [PMID 16169029].
CAPNS1 has its expression controlled by INS [PMID 28628672].
CAPNS1 has its state changed by AQP7 [PMID 11972053, 32406909]; AQP9 [PMID 11972053, 19341753, 32406909]; AS3MT [PMID 28537708, 32406909]; CTSL [PMID 23968587, 32406909]; GSTO1 [PMID 16930657, 32406909]; PNP [PMID 12928150, 19248796, 32406909]; SLCO1B1 [PMID 16479312, 32406909].
CAPNS1 is affected by 2,3,7,8-tetrachlorodibenzodioxine [PMID 14761676]; 3,3',5-triiodo-L-thyronine [PMID 14761676]; 3-isobutyl-1-methyl-7H-xanthine [PMID 28628672]; 4-hydroxynon-2-enal [PMID 12419474]; Arsenic Trioxide [PMID 25419056]; Bisphenol B [PMID 34186270]; Selenium [PMID 19244175]; Vitamin E [PMID 19244175]; acetylsalicylic acid [PMID 15928584]; alpha phellandrene [PMID 25075043]; arsenite(3-) [PMID 32406909]; bisphenol A [PMID 29275510, 31601247, 34186270]; bisphenol F [PMID 28628672]; cadmium dichloride [PMID 12160620, 24527689, 26220685]; crocidolite asbestos [PMID 29523930]; dexamethasone [PMID 28628672]; diethylstilbestrol [PMID 15766595]; doxorubicin [PMID 29803840]; fulvestrant [PMID 31601247]; gallic acid [PMID 34408198]; hydrogen peroxide [PMID 12419474]; indometacin [PMID 28628672]; ivermectin [PMID 32959892]; sodium arsenate [PMID 12727804]; sodium arsenite [PMID 12727804].
CAPNS1 is affected by sulforaphane; sunitinib [PMID 31533062]; temozolomide [PMID 31758290]; tert-butyl hydroperoxide [PMID 12419474, 18804290]; valproic acid [PMID 23179753, 25979313, 29154799].
CAPNS1 is in a complex with G3BP1.